Trp53: innate immunity interactions
Curated in InnateDB. Organism: Mus musculus.

- Stat3 physically associates with Trp53 promoter (physical association; Trp53 DNA). chromatin immunoprecipitation assay, hippocampus, PMID 23115188
- Trp53 physically associates with Bax promoter (physical association; Trp53 DNA, Bax DNA). chromatin immunoprecipitation assay, fibroblast, embryonic fibroblast cell line, PMID 21710255
- Zbtb7c physically associates with Trp53 (physical association; Trp53 DNA). anti bait coimmunoprecipitation, fibroblast, embryonic fibroblast cell line, PMID 22253232